Pathway: gluconeogenesis
Organism: Fusobacterium nucleatum subsp. nucleatum (strain ATCC 25586 / DSM 15643 / BCRC 10681 / CIP 101130 / JCM 8532 / KCTC 2640 / LMG 13131 / VPI 4355)

Class: Carbohydrate biosynthesis

Member: Fructose-1,6-bisphosphatase class 3, gene fbp (FN0798), UniProt Q8RFB5, EC 3.1.3.11
  beta-D-fructose 1,6-bisphosphate + H2O = beta-D-fructose 6-phosphate + phosphate [RHEA:11064]
  Cofactors: Mn(2+)
  Evidence for the pathway: by sequence model
Member: Phosphoenolpyruvate carboxykinase (ATP), gene pckA (FN1120), UniProt Q8REI2, EC 4.1.1.49
  oxaloacetate + ATP = phosphoenolpyruvate + ADP + CO2 [RHEA:18617]
  Cofactors: Mn(2+)
  Location: Cytoplasm
  Evidence for the pathway: by sequence model
Member: Glucose-6-phosphate isomerase, gene pgi (FN2054), UniProt Q8RHH5, EC 5.3.1.9
  alpha-D-glucose 6-phosphate = beta-D-fructose 6-phosphate [RHEA:11816]
  Location: Cytoplasm
  Evidence for the pathway: by sequence model
Member: Triosephosphate isomerase, gene tpiA (FN1366), UniProt Q8RDX7, EC 5.3.1.1
  D-glyceraldehyde 3-phosphate = dihydroxyacetone phosphate [RHEA:18585]
  Location: Cytoplasm
  Function: Involved in the gluconeogenesis. Catalyzes stereospecifically the conversion of dihydroxyacetone phosphate (DHAP) to D-glyceraldehyde-3-phosphate (G3P).
  Evidence for the pathway: by sequence model
